# L13_leader regulon

Organism: Lactobacillus acidophilus NCFM
Source: RegPrecise 3
Regulator type: RNA regulatory element
Size: 2 genes in 1 operons
Method: comparative genomics reconstruction; positions are relative to the first gene's start codon

Regulated operons:
Operon rplM-rpsI
  Element: GTATGTTTGTCCACG... at -69 (score 46.6)
  rplM (LBA0323): LSU ribosomal protein L13p (L13Ae)
  rpsI (LBA0324): SSU ribosomal protein S9p (S16e)

Biological process: Ribosome biogenesis
Regulator family: RF00555
Regulog: L13_leader - Lactobacillaceae
